# Glutamine--tRNA ligase (QARS, UniProt P47897)

Organism: Homo sapiens
EC: 6.1.1.18

## Reactions catalysed
L-Glutamine + Adenosine triphosphate + tRNA(Gln) => Adenosine monophosphate + Pyrophosphate + L-Glutaminyl-tRNA(Gln)